Pathway: coenzyme F420 biosynthesis
Organism: Rubrobacter xylanophilus (strain DSM 9941 / JCM 11954 / NBRC 16129 / PRD-1)

Class: Cofactor biosynthesis

Member: Phosphoenolpyruvate guanylyltransferase, gene fbiD (Rxyl_0959), UniProt Q1AXF2, EC 2.7.7.105
  phosphoenolpyruvate + GTP + H(+) = enolpyruvoyl-2-diphospho-5'-guanosine + diphosphate [RHEA:30519]
  Function: Guanylyltransferase that catalyzes the activation of phosphoenolpyruvate (PEP) as enolpyruvoyl-2-diphospho-5'-guanosine, via the condensation of PEP with GTP. It is involved in the biosynthesis of coenzyme F420, a hydride carrier cofactor.
  Evidence for the pathway: by sequence model
